Pathway figure: AMPK/p27Kip1 Pathway as a Novel Target to Promote Autophagy and Resilience in Aged Cells
Paper: The AMPK/p27Kip1 Pathway as a Novel Target to Promote Autophagy and Resilience in Aged Cells. Lauren K. McKay, et al. Cells. 2021 Jun;10(6):1430. PMC8229180, F1
Text mining of the figure suggests these Homo sapiens genes: CDK2, SKP2, CDK4
Text mining of the figure suggests these Mus musculus genes: Cdk2, Skp2, Cdk4

Caption: Cell cycle regulation of p27Kip1 and related signaling pathways. p27Kip1 can promote cell cycle arrest or proliferation, depending on the cellular location. Nuclear p27Kip1 will bind cyclin E and CDK2, inhibiting its kinase activity and leaving the retinoblastoma protein (Rb) protein unphosphorylated. In this state, the E2F transcription factor is inhibited from transcribing genes necessary to enter the cell cycle. With proper stimuli and/or growth factors, p27Kip1 is phosphorylated by CDK2 at Thr187, and is quickly ubiquitinated by SKP for subsequent proteasomal degradation. Without the inhibitor effects of p27Kip1, the cyclin E/CDK2 complex can phosphorylate, and inactivate Rb, allowing E2F to transcribe cell cycle genes. p27Kip1 can also be phosphorylated by hKIS at Ser10, which promotes sequestration to the cytosol. Cytosolic p27Kip1 can promote cell proliferation by importing cyclin D/CDK4/6 into the nuclei to further target Rb inhibition. Both Akt and AMPK will phosphorylate p27Kip1 on Thr157 and Thr198, respectively, to stabilize p27Kip1 in the cytosol and prevent reentry into the nucleus.
